Ctrb1 (MGI:MGI:88559)
GO-CAM causal activity model. Organism: Mus musculus.

Annotated activities:
- Ctrb1 acts causally upstream of or within proteolysis [direct assay: PMID 1820020]
- Ctrb1 has peptidase activity [direct assay: PMID 1820020]